# Hypertriglyceridemia
KEGG disease H01637
Category: Endocrine and metabolic disease

Hypertriglyceridemia (HTG) is a condition with fasting triglyceride (TG) levels in blood continuing to rise. HTG generally refers to an increase of plasma triglyceride (TG) concentrations above the 95th percentile for age and gender of a reference population. HTG has generally been classified as primary when a definite familial or inherited basis is suspected, whereas secondary HTG refers to cases where there coexist one or more identifiable secondary conditions such as metabolic syndrome, type 2 diabetes (T2D), alcohol consumption, various medications, renal insufficiency, pregnancy, etc. Genetic conditions with HTG include familial HTG (FHTG), familial combined hyperlipidemia (FCHL), and familial dysbetalipoproteinemia (Type III hyperlipidemia). Three drug classes are clinically available for treatment of HTG, fibrates, niacin and n-3 fatty acids. Each of these classes has limitations. There is inconsistency in the evidence base for cardiovascular risk reduction using fibrates, the use of niacin is associated with significant side effects, and there are limited data on the use of n-3 fatty acids to reduce cardiovascular risk.

## Genes
  (HYTG1) APOA5 (apolipoprotein A5)
  (HYTG2) CREB3L3 (cAMP responsive element binding protein 3 like 3)

## Drugs
  Niacin
  Rosuvastatin calcium
  Fenofibrate
  Choline fenofibrate
  Omega-3-acid ethyl esters
  Icosapent ethyl
  Fenofibric acid

## Parent group
  Hyperlipidemia

## Classification
  Human diseases in ICD-11 classification > 05 Endocrine, nutritional or metabolic diseases > Metabolic disorders > Disorders of lipoprotein metabolism or certain specified lipidaemias > 5C80  Hyperlipoproteinaemia

## Cross-references
  ICD-11: 5C80.1
  MeSH: D015228
  OMIM: 145750 619324

## References
  Lewis GF et al. Hypertriglyceridemia in the genomic era: a new paradigm. Endocr Rev 36:131-47 (2015) doi:10.1210/er.2014-1062
  Kao JT et al. A novel genetic variant in the apolipoprotein A5 gene is associated with hypertriglyceridemia. Hum Mol Genet 12:2533-9 (2003) doi:10.1093/hmg/ddg255
  Lee JH et al. The transcription factor cyclic AMP-responsive element-binding protein H regulates triglyceride metabolism. Nat Med 17:812-5 (2011) doi:10.1038/nm.2347
